# beta-Eudesmol
KEGG compound C09664

Properties:
- Formula: C15H26O
- Exact mass: 222.1984
- Mol weight: 222.37

Reactions:
- trans,trans-Farnesyl diphosphate + H2O <=> beta-Eudesmol + Diphosphate (R09526, EC 4.2.3.68)

Classification:
- Lipids > PR  Prenol lipids > PR01 Isoprenoids > PR0103 C15 isoprenoids (sesquiterpenes) > PR010319 Eudesmane sesquiterpenoids
- Phytochemical compounds > Terpenoids > Sesquiterpenoids (C15) > Eudesmanes

Cross-references:
- CAS: 473-15-4
- PubChem: 11854
- ChEBI: 10417
- KNApSAcK: C00000164
- J-GLOBAL: J12.133I
